EC 3.1.27.1: ribonuclease T2 (BRENDA)
Reaction: Two-stage endonucleolytic cleavage to nucleoside 3'-phosphates and 3'-phosphooligonucleotides with 2',3'-cyclic phosphate intermediates
Class: Hydrolases > Acting on ester bonds > Endoribonucleases producing 3'-phosphomonoesters
Synonyms: acid ribonuclease, acid RNase, ACTIBIND, base non-specific ribonuclease, base nonspecific RNase, base-non-specific ribonuclease, base-nonspecific RNase, base-nonspecific RNase Rh, BSP1, colicin E5, cryptogenin, cusativin, Dis3 ribonuclease, EC 2.7.7.17, EC 3.1.4.23, Escherichia coli ribonuclease I, Escherichia coli ribonuclease I' ribonuclease PP2', Escherichia coli ribonuclease II, leukocytic-type acid RNase, melosin, More, non-base specific ribonuclease, nonbase-specific RNase, nonspecific RNase, nuclease, Escherichia coli ribo-, II, nuclease, ribo- (non-base specific), omega-1, PSP1, ribonnuclease (non-base-specific), ribonuclease, ribonuclease (non-base specific), ribonuclease (non-base-specific), ribonuclease 3'-oligonucleotide hydrolase, ribonuclease II, ribonuclease L, ribonuclease LE, ribonuclease LX, ribonuclease M, ribonuclease MC1, ribonuclease N2, ribonuclease NT, ribonuclease nucleotido-2'-transferase (cyclizing), ribonuclease P, ribonuclease PP2, ribonuclease PP3, ribonuclease Rh, ribonuclease T2, ribonuclease U4, ribonucleate 3'-oligonucleotide hydrolase, ribonucleate nucleotido-2'-transferase (cyclizing), RNAase CL, RNase, RNase (non-base specific), RNase AH, RNase CL, RNase CL1, RNase Dd1, RNase Ddi, RNase Dre1, RNase Dre2, RNase I, RNase II, RNase in Yeast 1, RNase Irp1, RNase Irp2, RNase Irp3, RNase L, RNase LC1, RNase LC2, RNase LE, RNase Le2, RNase Le37, RNase Le45, RNase LV-1, RNase LV-2, RNase LV-3, RNase LX, RNase M, RNase MC, RNase MC1, RNase Ms, RNase NGR3, RNase NW, RNase Ok2, RNase Oy, RNase P, RNase RCL2, RNase Rh, RNase S2, RNase T2, RNase Trv, RNase X25, RNaseLE, RNaseLER, RNaseT2, RNS1, RNS2, RNS3, Rny1p, S-like RNase, S1-RNase, S2-RNase, S3-RNase, S4-RNase, S5-RNase, S6-RNase, S7-RNase, self-incompatibility factor, T2 ribonuclease, T2 RNase, ZRNase I, ZRNase II